Reaction: 1,2-Diacyl-sn-glycerol(14:0/20:5(5Z,8Z,11Z,14Z,17Z)) (MNXM1091508) + Phosphatidylethanolamine(16:0/22:6(4Z,7Z,10Z,13Z,16Z,19Z)) (MNXM1093854) = Triacylglycerol (14:0/20:5(5Z,8Z,11Z,14Z,17Z)/22:6(4Z,7Z,10Z,13Z,16Z,19Z)) (MNXM1094170) + 1-hexadecanoyl-sn-glycero-3-phosphoethanolamine (MNXM32511)
Not balanced or not checked.
Compounds:
- 1,2-Diacyl-sn-glycerol(14:0/20:5(5Z,8Z,11Z,14Z,17Z)) (MNXM1091508; biggM:12dgr140205n3)
- Phosphatidylethanolamine(16:0/22:6(4Z,7Z,10Z,13Z,16Z,19Z)) (MNXM1093854; biggM:pe160226n3)
- Triacylglycerol (14:0/20:5(5Z,8Z,11Z,14Z,17Z)/22:6(4Z,7Z,10Z,13Z,16Z,19Z)) (MNXM1094170; biggM:tag140205n3226n3)
- 1-hexadecanoyl-sn-glycero-3-phosphoethanolamine (MNXM32511; chebi:73004), C21H44NO7P, charge 0, SMILES CCCCCCCCCCCCCCCC(=O)OC[C@@H](O)COP(=O)([O-])OCC[NH3+]

The same reaction in each source database:
- BiGG: 1-Acyl-sn-glycero-3-phosphoethanolamine (n-C16:0) + Triacylglycerol (14:0/20:5(5Z,8Z,11Z,14Z,17Z)/22:6(4Z,7Z,10Z,13Z,16Z,19Z)) = 1,2-Diacyl-sn-glycerol(14:0/20:5(5Z,8Z,11Z,14Z,17Z)) + Phosphatidylethanolamine(16:0/22:6(4Z,7Z,10Z,13Z,16Z,19Z))

Names: Phospholipid: diacylglycerol acyltransferase (14:0/20:5(5Z,8Z,11Z,14Z,17Z)/22:6(4Z,7Z,10Z,13Z,16Z,19Z))

Source identifiers: BiGG PLDAGAT_MYRS_EPA_DHA_PE_10_c
MetaNetX MNXR161620
